MNXR178786: TRANS-RXNAVI-26433.ce.brachyexp.CPD0-1112_CPD0-1112

Reaction: beta-L-rhamnose (MNXM5074) [side 1] = beta-L-rhamnose (MNXM5074) [side 2]
Mass and charge balanced. Transport between compartments.
Compounds:
- beta-L-rhamnose (MNXM5074; chebi:27586), C6H12O5, charge 0, SMILES C[C@@H]1O[C@H](O)[C@H](O)[C@H](O)[C@H]1O

The same reaction in each source database:
- ModelSEED rxn29454 (TRANS-RXNAVI-26433.ce.brachyexp.CPD0-1112_CPD0-1112): beta-L-Rhamnose [outside] = beta-L-Rhamnose [inside]
